POLR3B (Homo sapiens): relations recorded in Comparative Toxicogenomics Database
This database curates links between chemicals and genes. Its gene-to-gene pairs are inferred by rule, often only because both genes are linked to the same chemical, so the cited papers may not show a direct effect.

POLR3B is affected by (-)-epigallocatechin 3-gallate [PMID 22079256]; 5-aza-2'-deoxycytidine [PMID 23300844]; Arsenic [PMID 25304211]; CGP 52608 [PMID 28238834]; Lactic Acid [PMID 30851411]; N(alpha)-methyl-L-tryptophan [PMID 31054353]; Resveratrol [PMID 23557933]; all-trans-retinoic acid [PMID 33167477]; aristolochic acid A [PMID 33212167]; atrazine [PMID 22378314]; benzo[a]pyrene [PMID 20064835, 27901495]; benzo[a]pyrene diol epoxide I [PMID 19150397, 20382639]; cisplatin [PMID 23300844]; copper(II) sulfate [PMID 19549813]; cyclosporin A [PMID 25562108]; dioxygen [PMID 24236059]; ethyl methanesulfonate [PMID 23649840]; formaldehyde [PMID 20655997, 23649840]; lead(0) [PMID 19921347]; lithium chloride [PMID 23527032]; methyl methanesulfonate [PMID 23649840]; methylmercury chloride [PMID 28001369]; paracetamol [PMID 21420995, 33387578]; potassium chromate [PMID 22079256]; quercetin [PMID 21632981].
POLR3B is affected by sunitinib [PMID 31533062]; temozolomide [PMID 31758290]; valproic acid [PMID 23179753, 25979313].
POLR3B is in a complex with RORA.